Possible Homo sapiens genes, matched automatically to the figure's text: MET, ERBB2, EGFR, KDR, FLT1, FLT4, PIK3CA, PIK3CB, PIK3CD, PIK3CG, PIK3R3, PIK3R4, PIK3R5, PIK3R6, PIK3R1, PIK3R2, EPHB2, MAPK1, MAPK3

Caption: Molecular Targets for mCRC in the liver. c-MET: tyrosine-protein kinase Met receptor, HER 2: Human Epidermal Growth Factor Receptor-2, EGFR: Epidermal growth factor receptor, VEGFR: Vascular Endothelial Growth Factor Receptor PI3K: Phosphoinositide 3-kinase, RAS-RAF-MEK-ERK pathways also known MAPK/ERK pathway corresponds to the Ras/Raf/Mitogen-activated protein kinase/ERK kinase (MEK)/extracellular-signal-regulated kinase (ERK) cascade couples signals from cell surface receptors to transcription factors, regulating gene expression and mCRC: metastatic colorectal cancer.
Paper: Colorectal Cancer, Liver Metastases and Biotherapies. Daniel-Clement Osei-Bordom, et al. Biomedicines. 2021 Aug;9(8):894. PMC8389538, F2
Pathway figure: Colorectal Cancer, Liver Metastases and Biotherapies
